MAD2L2
Type: protein
Organism: Homo sapiens
Identifier: Q9UI95
Protein name: Mitotic spindle assembly checkpoint protein MAD2B

Targets:
1. MAD2L2 down-regulates the activity of CDC20 by binding. PMID 11459826
2. MAD2L2 down-regulates the activity of FZR1 by binding. PMID 11459826